Drug group: Celiprolol
KEGG drug group DG00317

Class
  Cardiovascular agent
  DG01466  Adrenergic receptor antagonist
  DG01464  beta-Adrenergic receptor antagonist (Beta blocker)
  DG01461  beta1-Adrenergic receptor antagonist
  DG03231  Antihypertensive

Members
  D07660  Celiprolol (INN)
  D01741  Celiprolol hydrochloride (JAN/USAN)  <JP>

Comment
  ATC code: C07AB08
